Reaction: guanosine [side 1] + 2 Na(+) [side 1] = guanosine [side 2] + 2 Na(+) [side 2]
Mass and charge balanced. Transport between compartments.

The same reaction in each source database:
- BiGG: Guanosine [cytosol] + 2 Sodium [cytosol] = Guanosine [extracellular] + 2 Sodium [extracellular]
- Rhea: guanosine(out) + 2 Na(+)(out) = guanosine(in) + 2 Na(+)(in)
- VMH: 2 Sodium [extracellular] + Guanosine [extracellular] => 2 Sodium [cytosol] + Guanosine [cytosol]

Names: Guanosine transport in via sodium (1:2) symport

Source identifiers: BiGG GSNt5, Rhea 69915, VMH GSNt5le
MetaNetX MNXR100436
